Glycine biosynthesis in Methanosarcina mazei (strain ATCC BAA-159 / DSM 3647 / Goe1 / Go1 / JCM 11833 / OCM 88) (Methanosarcina frisia)

Class: Amino-acid biosynthesis

Sub-pathway: glycine from L-serine
Step 1 of 1: Serine hydroxymethyltransferase, gene glyA (MM_0442), UniProt Q8PZQ0, EC 2.1.2.1
  (6R)-5,10-methylene-5,6,7,8-tetrahydrofolate + glycine + H2O = (6S)-5,6,7,8-tetrahydrofolate + L-serine [RHEA:15481]
  Cofactors: pyridoxal 5'-phosphate
  Location: Cytoplasm
  Evidence for the pathway: by sequence model
